Reaction: L-galactonate (MNXM636) [side 1] = L-galactonate (MNXM636) [side 2]
Mass and charge balanced. Transport between compartments.
Compounds:
- L-galactonate (MNXM636; chebi:53071), C6H11O7, charge -1, SMILES O=C([O-])[C@@H](O)[C@H](O)[C@H](O)[C@@H](O)CO

The same reaction in each source database:
- BiGG: L-Galactonate [model boundary] = L-Galactonate [extracellular]
- BiGG: L-Galactonate [periplasm] = L-Galactonate [extracellular]
- ModelSEED: L-Galactonate [inside] = L-Galactonate [outside]

Names: L-Galactonate exchange; L-galactonate transport via diffusion (extracellular to periplasm); GALCTNLtex; L-galactonate transport via diffusion

Source identifiers: BiGG EX_galctn__L_e, BiGG GALCTNLtex, ModelSEED rxn08577
MetaNetX MNXR99959
